N-acyl-4-hydroxyeicosasphinganine (cpd40321) in ModelSEED biochemistry

formula C21H42NO4R, charge 0; SMILES *C(=O)N[C@@H](CO)[C@H](O)[C@H](O)CCCCCCCCCCCCCCCC

Synonyms: N-acyl-4-hydroxyicosasphinganine; N-acyl-C20 phytosphingosine; N-acyleicosaphytosphingosine; N-acylicosaphytosphingosine; a (C20)-phytoceramide

MetaCyc C20-Phytoceramides; ChEBI 71985

Formed in:
- C26-CoA + (4R)-hydroxyeicosasphinganine <=> CoA + H+ + N-acyl-4-hydroxyeicosasphinganine (rxn51103)
- O2 + 2 H+ + an N-acyleicosasphinganine + 2 Fe(II)-[cytochrome b5] <=> H2O + N-acyl-4-hydroxyeicosasphinganine + 2 Fe(III)-[cytochrome b5] (rxn53904)